NAD(+) biosynthesis in Streptococcus agalactiae serotype III (strain NEM316)

Class: Cofactor biosynthesis

Sub-pathway: NAD(+) from deamido-NAD(+) (ammonia route)
Step 1 of 1: NH(3)-dependent NAD(+) synthetase, gene nadE (gbs0286), UniProt Q8E771, EC 6.3.1.5
  deamido-NAD(+) + NH4(+) + ATP = AMP + diphosphate + NAD(+) + H(+) [RHEA:21188]
  Function: Catalyzes the ATP-dependent amidation of deamido-NAD to form NAD. Uses ammonia as a nitrogen source.
  Evidence for the pathway: by sequence model
